5-phosphomethyl-dUMP in DNA + glycine = 5-N(alpha)-glycyl-dTMP in DNA + phosphate
Rhea reaction RHEA:71547

Left side:
- 5-phosphomethyl-dUMP in DNA: GENERIC:18039; reactive part 5-phosphomethyl-dUMP residue (CHEBI:190918)
- glycine [glycine zwitterion]: CHEBI:57305; formula C2H5NO2, charge 0; SMILES [NH3+]CC(=O)[O-]
Right side:
- 5-N(alpha)-glycyl-dTMP in DNA: GENERIC:18040; reactive part 5-N(alpha)-glycyl-dTMP residue (CHEBI:190919)
- phosphate [hydrogenphosphate]: CHEBI:43474; formula HO4P, charge -2; SMILES O=P([O-])([O-])O
Reaction SMILES (left to right): *O[C@H]1C[C@H](N2C=C(COP(=O)([O-])[O-])C(=O)NC2=O)O[C@@H]1COP(*)(=O)[O-].[NH3+]CC(=O)[O-]>>*O[C@H]1C[C@H](N2C=C(C[NH2+]CC(=O)[O-])C(=O)NC2=O)O[C@@H]1COP(*)(=O)[O-].O=P([O-])([O-])O
Status: approved, chemically balanced.

Enzymes curated in Swiss-Prot (2 proteins, 2 organisms):
- Pseudomonas phage M6: Glycinyltransferase (P0DTK6; experimental; PMID:34522950)
- Pseudomonas phage PaMx11: PaMx11_46, Glycinyltransferase (A0A0S0MVI5; experimental; PMID:34522950)

Literature: PMID:34522950
